NUDT10 (Homo sapiens): relations recorded in HumanCyc
Pathway Commons derived these pairs by rule from the database's reactions. Any PMIDs belong to those reactions, and may not test the pair.

NUDT10 catalyses a step that follows the step catalysed by NUDT11 [PMID 9822604, 10419486, 10585413, 10777568, 12105228, 12121577].
NUDT10 catalyses a step that precedes the step catalysed by ADCY1 [PMID 12121577]; ADCY10 [PMID 12121577]; ADCY2 [PMID 12121577]; ADCY3 [PMID 12121577]; ADCY4 [PMID 12121577]; ADCY5 [PMID 12121577]; ADCY6 [PMID 12121577]; ADCY7 [PMID 12121577]; ADCY8 [PMID 12121577]; ADCY9 [PMID 12121577]; CGAS [PMID 12121577, 30007416]; ENTPD1 [PMID 8529670, 8955160, 12121577]; ENTPD3 [PMID 12121577]; ENTPD8 [PMID 12121577]; NADK [PMID 11594753, 12121577]; NME1 [PMID 9924799, 12121577]; NME2 [PMID 9924799, 12121577]; NME2P1 [PMID 12121577]; NME3 [PMID 12121577]; NME4 [PMID 9098850, 12121577]; NME5 [PMID 12121577]; NME6 [PMID 12121577]; NME7 [PMID 12121577]; NUDT11 [PMID 9822604, 10419486, 10585413, 10777568, 12105228, 12121577]; OAS1 [PMID 3753689, 12121577].
NUDT10 catalyses a step that precedes the step catalysed by OAS2 [PMID 3350819, 12121577]; OAS3 [PMID 3350819, 9880533, 12121577].
NUDT10 controls consumption of adenosine 5'-pentaphosphate(6-) [PMID 12121577]; adenosine 5'-tetraphosphate(5-) [PMID 12121577].
NUDT10 controls production of ATP(4-) [PMID 12121577]; adenosine 5'-tetraphosphate(5-) [PMID 12121577].
NUDT10 is affected by manganese(2+) [PMID 12121577].